GRK2 (Homo sapiens): relations recorded in INOH
The pairs below are inferred automatically from reactions and complexes. Any citations are for those, not for the pair itself. Where INOH names a whole class, such as kinases, every member is listed, tested or not.

GRK2 changes the state of AKT1 [PMID 13678960, 15996891, 16236484, 16303314]; AKT2 [PMID 13678960, 15996891, 16303314]; AKT3 [PMID 13678960, 15996891, 16303314].
GRK2 controls phosphorylation of AKT1 [PMID 15996891, 16303314]; AKT2 [PMID 15996891, 16303314]; AKT3 [PMID 15996891, 16303314].